The Spindle Assembly Checkpoint contributes to the DNA Damage Response
A role for the spindle assembly checkpoint in the DNA damage response. Roger Palou, et al. Curr Genet. 2017;63(2):275-280. PMC5383677, F4

The Spindle Assembly Checkpoint contributes to the DNA Damage Response. Molecular diagram showing the pathways that block anaphase in response to genotoxic stress. Our results place the SAC as a redundant control that blocks chromosome segregation even in the absence of an S phase checkpoint response. In grey, regulatory pathway taken from previous works

Possible Homo sapiens genes, matched automatically to the figure's text: ATR, CHEK2, ADCY10, CHEK1
